DVU0621 regulon
Desulfovibrio desulfuricans G20, RegPrecise 3

Biological process: Nitrate and nitrite respiration
Effector: Nitrite
Regulator family: Fis
Regulog: DVU0621 - Desulfovibrionales
Regulator type: Transcription factor
Size: 9 genes in 1 operons
Method: comparative genomics reconstruction; positions are relative to the first gene's start codon

Regulated operons:
- Dde_3237-lldP-glcD-glcF-pta-ackA-Dde_3243-lldG-lldEF. Sites: GTCCTGTTTTTCAGAC at -387 (score 4.8); GTCCGCTTTTTCAGAC at -362 (score 5); GTCCTTTTTTTCAGAC at -261 (score 4.9). Genes: Dde_3237: pyruvate-ferredoxin oxidoreductase; lldP (Dde_3238): L-lactate permease; glcD (Dde_3239): Glycolate dehydrogenase (EC 1.1.99.14), subunit GlcD; glcF (Dde_3240): Glycolate oxidase iron-sulfur subunit GlcF; pta (Dde_3241): Phosphate acetyltransferase (EC 2.3.1.8); ackA (Dde_3242): Acetate kinase (EC 2.7.2.1); Dde_3243: BioD-like N-terminal domain of phosphotransacetylase; lldG (Dde_3244): Predicted L-lactate dehydrogenase, hypothetical protein subunit YkgG; lldEF (Dde_3245): Predicted L-lactate dehydrogenase, Fe-S oxidoreductase subunit YkgE / Predicted L-lactate dehydrogenase, Iron-sulfur cluster-binding subunit YkgF.
